Enzyme: akuammiline synthase
EC 2.3.1.322
Also called: AsAKS1; AsAKS2

## Reactions in KEGG
* Acetyl-CoA + Rhazimol <=> CoA + Akuammiline (R13362)

## Pathways
* Indole alkaloid biosynthesis (map00901)
* Biosynthesis of secondary metabolites (map01110)

## Orthologs
* akuammiline synthase 2 (AKS2, K27840)
* akuammiline synthase 1 (AKS1, K27839)
